Pathway figure: Extracellular vesicles derived from neural EGFL-Like 1-modified mesenchymal stem cells improve acellular bone regeneration via the miR-25-5p-SMAD2 signaling axis
Paper: Extracellular vesicles derived from neural EGFL-Like 1-modified mesenchymal stem cells improve acellular bone regeneration via the miR-25-5p-SMAD2 signaling axis. Yanhua Lan, et al. Bioact Mater. 2022 Nov;17:457-470. PMC8961279, F10
Candidate Homo sapiens genes, from OCR of the figure and alias matching: NELL1, SMAD1, SMAD4, SMAD5, SMAD6, SMAD7, SMAD9, SMAD2, SMAD3, MAPK3, MAPK1

Caption: Nell1/EV encasing acellular hydrogel sustained-release systems stimulate better bone formation in calvarial defects of rats. The miR-25–5p/SMAD2 signaling axis and ERK pathway play a role in modulating Nell1-induced osteogenic differentiation.
